# Exosome_Complex
Type: complex
Organism: Homo sapiens
Identifier: SIGNOR-C255
Members: magnesium(2+), EXOSC10, EXOSC9, EXOSC2, EXOSC7, EXOSC6, DIS3L, EXOSC8, EXOSC4, EXOSC5, EXOSC3, EXOSC1

Targets:
Exosome_Complex (complex) up-regulates the activity of FUS by relocalization. PMID 27460707
Exosome_Complex (complex) up-regulates the quantity of XBP1 by relocalization. PMID 30319453